Type: protein
Organism: Homo sapiens

Curated causal relations that act on it:
1. DAMPS (stimulus) up-regulates the activity of [this protein] (indirect).
  Evidence (PMID 16037825): Among these sensors, members of the evolutionary conserved NLRs, together with [this protein] and pyrin, can assemble into a multimeric protein complex that is called the inflammasome (see poster).  An inflammasome assembles in response to a diverse range of pathogen-associated or danger-associated molecular patterns (PAMPs or DAMPs). The inflammasome platform leads to activation of caspase-1 through proximity-induced self-cleavage
2. PAMPs (stimulus) up-regulates the activity of [this protein] (indirect).
  Evidence (PMID 16037825): Among these sensors, members of the evolutionary conserved NLRs, together with [this protein] and pyrin, can assemble into a multimeric protein complex that is called the inflammasome (see poster).  An inflammasome assembles in response to a diverse range of pathogen-associated or danger-associated molecular patterns (PAMPs or DAMPs). The inflammasome platform leads to activation of caspase-1 through proximity-induced self-cleavage

Regulated entity: AIM2
Identifier: O14862
Protein name: Interferon-inducible protein AIM2